Organism: Homo sapiens

Regulation collected from pathway and interaction resources:
- E2F4 (Transcription factor E2F4) regulates transcription of [this gene product] [HTRIdb; PMID 17531812]

Intercellular roles and location: intracellular

Target: USP17L2
Identifier: Q6R6M4
Protein name: Ubiquitin carboxyl-terminal hydrolase 17